3-Methoxyapigenin (cpd03499) in ModelSEED biochemistry

formula C16H12O6, charge 0, mass 300.0; SMILES COc1c(-c2ccc(O)cc2)oc2cc(O)cc(O)c2c1=O; InChIKey VJJZJBUCDWKPLC-UHFFFAOYSA-N

Synonyms: 3-O-methylkaempferol; 3-O-Methylkaempferol; 3-methylkaempferol; isokaempferide; kaempferol 3-methyl ether

KEGG C05902; MetaCyc CPD-14950

Formed in:
- S-Adenosyl-L-methionine + Luteolin <=> S-Adenosyl-homocysteine + 3-Methoxyapigenin (rxn03410, EC 2.1.1.76)
- S-Adenosyl-L-methionine + Kaempferol <=> S-Adenosyl-homocysteine + 3-Methoxyapigenin (rxn39477)